Butyric Acid (part 2 of 2)
Mus musculus, Comparative Toxicogenomics Database, MeSH D020148

- [[EGF protein co-treated with Oncostatin M co-treated with Dexamethasone co-treated with Niacinamide co-treated with Ascorbic Acid] affects the reaction [[HGF protein co-treated with Dimethyl Sulfoxide co-treated with Butyric Acid] results in increased hepatocyte differentiation]] affects the reaction [Fluorouracil affects alkaline phosphatase activity], in Embryonic Stem Cells (PMID 23108452)
- [Arsenic affects fatty acid metabolic process] which results in decreased abundance of Butyric Acid, in Feces (PMID 39317010)
- Arsanilic Acid inhibits the reaction [[[HGF protein co-treated with Dimethyl Sulfoxide co-treated with Butyric Acid] results in increased hepatocyte differentiation] which results in increased expression of GATA4 protein], in Embryonic Stem Cells (PMID 23108452)
- Arsanilic Acid inhibits the reaction [[[HGF protein co-treated with Dimethyl Sulfoxide co-treated with Butyric Acid] results in increased hepatocyte differentiation] which results in increased expression of KRT18 protein], in Embryonic Stem Cells (PMID 23108452)
- Carbon Tetrachloride inhibits the reaction [[[EGF protein co-treated with Oncostatin M co-treated with Dexamethasone co-treated with Niacinamide co-treated with Ascorbic Acid] affects the reaction [[HGF protein co-treated with Dimethyl Sulfoxide co-treated with Butyric Acid] results in increased hepatocyte differentiation]] which results in increased expression of GATA4 protein], in Embryonic Stem Cells (PMID 23108452)
- Carbon Tetrachloride inhibits the reaction [[[EGF protein co-treated with Oncostatin M co-treated with Dexamethasone co-treated with Niacinamide co-treated with Ascorbic Acid] affects the reaction [[HGF protein co-treated with Dimethyl Sulfoxide co-treated with Butyric Acid] results in increased hepatocyte differentiation]] which results in increased expression of KRT18 protein], in Embryonic Stem Cells (PMID 23108452)
- Carbon Tetrachloride inhibits the reaction [[[HGF protein co-treated with Dimethyl Sulfoxide co-treated with Butyric Acid] results in increased hepatocyte differentiation] which results in increased expression of KRT18 protein], in Embryonic Stem Cells (PMID 23108452)
- [EGF protein co-treated with Oncostatin M co-treated with Dexamethasone co-treated with Niacinamide co-treated with Ascorbic Acid] affects the reaction [[HGF protein co-treated with Dimethyl Sulfoxide co-treated with Butyric Acid] results in increased hepatocyte differentiation], in Embryonic Stem Cells (PMID 23108452)
- [[EGF protein co-treated with Oncostatin M co-treated with Dexamethasone co-treated with Niacinamide co-treated with Ascorbic Acid] affects the reaction [[HGF protein co-treated with Dimethyl Sulfoxide co-treated with Butyric Acid] results in increased hepatocyte differentiation]] affects the reaction [Arsanilic Acid affects lactate dehydrogenase activity], in Embryonic Stem Cells (PMID 23108452)
- [[EGF protein co-treated with Oncostatin M co-treated with Dexamethasone co-treated with Niacinamide co-treated with Ascorbic Acid] affects the reaction [[HGF protein co-treated with Dimethyl Sulfoxide co-treated with Butyric Acid] results in increased hepatocyte differentiation]] affects the reaction [Arsanilic Acid affects L-aspartate:2-oxoglutarate aminotransferase activity], in Embryonic Stem Cells (PMID 23108452)
- [[EGF protein co-treated with Oncostatin M co-treated with Dexamethasone co-treated with Niacinamide co-treated with Ascorbic Acid] affects the reaction [[HGF protein co-treated with Dimethyl Sulfoxide co-treated with Butyric Acid] results in increased hepatocyte differentiation]] affects the reaction [Carbon Tetrachloride affects lactate dehydrogenase activity], in Embryonic Stem Cells (PMID 23108452)
- [[EGF protein co-treated with Oncostatin M co-treated with Dexamethasone co-treated with Niacinamide co-treated with Ascorbic Acid] affects the reaction [[HGF protein co-treated with Dimethyl Sulfoxide co-treated with Butyric Acid] results in increased hepatocyte differentiation]] affects the reaction [Carbon Tetrachloride affects L-aspartate:2-oxoglutarate aminotransferase activity], in Embryonic Stem Cells (PMID 23108452)
- [[EGF protein co-treated with Oncostatin M co-treated with Dexamethasone co-treated with Niacinamide co-treated with Ascorbic Acid] affects the reaction [[HGF protein co-treated with Dimethyl Sulfoxide co-treated with Butyric Acid] results in increased hepatocyte differentiation]] affects the reaction [Fluorouracil affects L-aspartate:2-oxoglutarate aminotransferase activity], in Embryonic Stem Cells (PMID 23108452)
- [[EGF protein co-treated with Oncostatin M co-treated with Dexamethasone co-treated with Niacinamide co-treated with Ascorbic Acid] affects the reaction [[HGF protein co-treated with Dimethyl Sulfoxide co-treated with Butyric Acid] results in increased hepatocyte differentiation]] which results in increased expression of GATA4 protein, in Embryonic Stem Cells (PMID 23108452)
- [[EGF protein co-treated with Oncostatin M co-treated with Dexamethasone co-treated with Niacinamide co-treated with Ascorbic Acid] affects the reaction [[HGF protein co-treated with Dimethyl Sulfoxide co-treated with Butyric Acid] results in increased hepatocyte differentiation]] which results in increased expression of KRT18 protein, in Embryonic Stem Cells (PMID 23108452)
- [[EGF protein co-treated with Oncostatin M co-treated with Dexamethasone co-treated with Niacinamide co-treated with Ascorbic Acid] affects the reaction [[HGF protein co-treated with Dimethyl Sulfoxide co-treated with Butyric Acid] results in increased hepatocyte differentiation]] which results in increased secretion of ALB protein, in Embryonic Stem Cells (PMID 23108452)
- Fluorouracil inhibits the reaction [[[EGF protein co-treated with Oncostatin M co-treated with Dexamethasone co-treated with Niacinamide co-treated with Ascorbic Acid] affects the reaction [[HGF protein co-treated with Dimethyl Sulfoxide co-treated with Butyric Acid] results in increased hepatocyte differentiation]] which results in increased expression of GATA4 protein], in Embryonic Stem Cells (PMID 23108452)
- Fluorouracil inhibits the reaction [[[EGF protein co-treated with Oncostatin M co-treated with Dexamethasone co-treated with Niacinamide co-treated with Ascorbic Acid] affects the reaction [[HGF protein co-treated with Dimethyl Sulfoxide co-treated with Butyric Acid] results in increased hepatocyte differentiation]] which results in increased expression of KRT18 protein], in Embryonic Stem Cells (PMID 23108452)
- [HGF protein co-treated with Dimethyl Sulfoxide co-treated with Butyric Acid] results in increased hepatocyte differentiation, in Embryonic Stem Cells (PMID 23108452)
- [[HGF protein co-treated with Dimethyl Sulfoxide co-treated with Butyric Acid] results in increased hepatocyte differentiation] which results in increased abundance of Glycogen, in Embryonic Stem Cells (PMID 23108452)
- [[HGF protein co-treated with Dimethyl Sulfoxide co-treated with Butyric Acid] results in increased hepatocyte differentiation] which results in increased expression of GATA4 protein, in Embryonic Stem Cells (PMID 23108452)
- [[HGF protein co-treated with Dimethyl Sulfoxide co-treated with Butyric Acid] results in increased hepatocyte differentiation] which results in increased expression of KRT18 protein, in Embryonic Stem Cells (PMID 23108452)
- Butyric Acid inhibits the reaction [[Permethrin co-treated with Pyridostigmine Bromide co-treated with Corticosterone] results in decreased host-mediated regulation of intestinal microbiota composition], in Intestines (PMID 29751049)
- [Butyric Acid affects response to dietary excess] which results in decreased lipid oxidation, in Cerebral Cortex (PMID 34890760)
- [[Butyric Acid affects response to dietary excess] which results in decreased lipid oxidation] which results in decreased abundance of Malondialdehyde, in Cerebral Cortex (PMID 34890760)
- [2,3,7,8-tetrachlorodibenzofuran affects modulation by symbiont of host process] which results in increased abundance of Butyric Acid, in Feces (PMID 25768209)
- AHR protein promotes the reaction [[2,3,7,8-tetrachlorodibenzofuran affects modulation by symbiont of host process] which results in increased abundance of Butyric Acid], in Feces (PMID 25768209)
- Butyric Acid promotes the reaction [erastin results in increased positive regulation of ferroptosis], in Lung (PMID 37341073)
- [Butyric Acid co-treated with Niacinamide co-treated with Glucaric Acid] inhibits the reaction [9,10-Dimethyl-1,2-benzanthracene results in decreased positive regulation of intrinsic apoptotic signaling pathway], in Skin (PMID 25478867)
- Butyric Acid inhibits the reaction [9,10-Dimethyl-1,2-benzanthracene results in decreased positive regulation of intrinsic apoptotic signaling pathway], in Skin (PMID 25478867)
- Butyric Acid inhibits the reaction [Manganese results in decreased positive regulation of locomotion involved in locomotory behavior] (PMID 28610743)
- [Butyric Acid co-treated with Niacinamide co-treated with Glucaric Acid] inhibits the reaction [9,10-Dimethyl-1,2-benzanthracene results in decreased positive regulation of release of cytochrome c from mitochondria], in Skin (PMID 25478867)
- Butyric Acid inhibits the reaction [9,10-Dimethyl-1,2-benzanthracene results in decreased positive regulation of release of cytochrome c from mitochondria], in Skin (PMID 25478867)
- Butyric Acid inhibits the reaction [[Permethrin co-treated with Pyridostigmine Bromide co-treated with Corticosterone] results in increased protein localization to plasma membrane raft], in Intestine, Small (PMID 29751049)
- Butyric Acid inhibits the reaction [[Permethrin co-treated with Pyridostigmine Bromide co-treated with Corticosterone] results in increased protein localization to plasma membrane raft], in Liver (PMID 29751049)
- Butyric Acid inhibits the reaction [[[Permethrin co-treated with Pyridostigmine Bromide co-treated with Corticosterone] results in increased protein localization to plasma membrane raft] which affects the localization of TLR4 protein], in Intestine, Small (PMID 29751049)
- Butyric Acid inhibits the reaction [[[Permethrin co-treated with Pyridostigmine Bromide co-treated with Corticosterone] results in increased protein localization to plasma membrane raft] which affects the localization of TLR4 protein], in Liver (PMID 29751049)
- Butyric Acid affects regulation of female receptivity (PMID 21652725)
- ESR1 protein affects the reaction [Butyric Acid affects regulation of female receptivity] (PMID 21652725)
- Progesterone affects the reaction [Butyric Acid affects regulation of female receptivity] (PMID 21652725)
- Butyric Acid affects response to dietary excess, in Cerebral Cortex (PMID 34890760)
- [Butyric Acid affects response to dietary excess] which results in decreased expression of BAX mRNA, in Cerebral Cortex (PMID 34890760)
- [Butyric Acid affects response to dietary excess] which results in decreased expression of BAX protein, in Cerebral Cortex (PMID 34890760)
- [Butyric Acid affects response to dietary excess] which results in decreased expression of CASP1 protein modified form, in Cerebral Cortex (PMID 34890760)
- [Butyric Acid affects response to dietary excess] which results in decreased expression of CASP3 mRNA, in Cerebral Cortex (PMID 34890760)
- [Butyric Acid affects response to dietary excess] which results in decreased expression of COX6A1 mRNA, in Cerebral Cortex (PMID 34890760)
- [Butyric Acid affects response to dietary excess] which results in decreased expression of IL6 mRNA, in Cerebral Cortex (PMID 34890760)
- [Butyric Acid affects response to dietary excess] which results in decreased expression of IL6 protein, in Cerebral Cortex (PMID 34890760)
- [Butyric Acid affects response to dietary excess] which results in decreased expression of NOS2 mRNA, in Cerebral Cortex (PMID 34890760)
- [Butyric Acid affects response to dietary excess] which results in decreased expression of TNF mRNA, in Cerebral Cortex (PMID 34890760)
- [Butyric Acid affects response to dietary excess] which results in decreased expression of TRP53 mRNA, in Cerebral Cortex (PMID 34890760)
- [Butyric Acid affects response to dietary excess] which results in increased expression of BCL2 protein, in Cerebral Cortex (PMID 34890760)
- [Butyric Acid affects response to dietary excess] which results in increased expression of GPX1 mRNA, in Cerebral Cortex (PMID 34890760)
- [Butyric Acid affects response to dietary excess] which results in increased expression of HMOX1 protein, in Cerebral Cortex (PMID 34890760)
- [Butyric Acid affects response to dietary excess] which results in increased expression of NFE2L2 protein, in Cerebral Cortex (PMID 34890760)
- [Butyric Acid affects response to dietary excess] which results in increased expression of SOD2 mRNA, in Cerebral Cortex (PMID 34890760)
- fructooligosaccharide inhibits the reaction [[Sodium Glutamate affects short-chain fatty acid biosynthetic process] which results in decreased abundance of Butyric Acid], in Feces (PMID 32103741)
- [Sodium Glutamate affects short-chain fatty acid biosynthetic process] which results in decreased abundance of Butyric Acid, in Feces (PMID 32103741)
- [[Arsenic Trioxide results in increased abundance of arsenite] which affects short-chain fatty acid metabolic process] which results in decreased abundance of Butyric Acid, in Feces (PMID 36791901)
- [Dextran Sulfate results in decreased short-chain fatty acid metabolic process] which results in decreased abundance of Butyric Acid, in Cecum (PMID 37385329)
- [[Dronabinol co-treated with enterotoxin B, staphylococcal] affects short-chain fatty acid metabolic process] which affects the abundance of Butyric Acid, in Colon (PMID 32754917)
- [[Hypoxanthine co-treated with potassium oxonate] results in increased short-chain fatty acid metabolic process] which results in decreased abundance of Butyric Acid, in Feces (PMID 39222901)
- [lactucin affects short-chain fatty acid metabolic process] which results in increased abundance of Butyric Acid, in Intestines (PMID 39164375)
- [Methylmercury Compounds affects short-chain fatty acid metabolic process] which results in decreased abundance of Butyric Acid, in Feces (PMID 37137463)
- [Radon affects short-chain fatty acid metabolic process] which results in decreased abundance of Butyric Acid, in Stomach (PMID 36738820)
- salinomycin inhibits the reaction [[[Hypoxanthine co-treated with potassium oxonate] results in increased short-chain fatty acid metabolic process] which results in decreased abundance of Butyric Acid], in Feces (PMID 39222901)
- triclocarban affects the reaction [[Dextran Sulfate results in decreased short-chain fatty acid metabolic process] which results in decreased abundance of Butyric Acid], in Cecum (PMID 37385329)
- Butyric Acid results in decreased stem cell differentiation, in Embryonic Stem Cells (PMID 25393219)
- (+)-JQ1 compound inhibits the reaction [Butyric Acid results in decreased stem cell differentiation], in Embryonic Stem Cells (PMID 25393219)
- Butyric Acid inhibits the reaction [[Permethrin co-treated with Pyridostigmine Bromide co-treated with Corticosterone] results in decreased triglyceride homeostasis], in Serum (PMID 29751049)
- Butyric Acid inhibits the reaction [[[Permethrin co-treated with Pyridostigmine Bromide co-treated with Corticosterone] results in decreased triglyceride homeostasis] which results in increased abundance of Triglycerides], in Serum (PMID 29751049)
